A mathematical model


Rules and equations
- d(s1)/dt = as1 * (1 - s1) * sinf(x, 0.1) - bs1 * s1 * (1 - sinf(x, 0.1))
- d(x)/dt = (3 * x - x^3 + 2 - y - isyn + iorx - ihom + inp) * const
- d(y)/dt = eps * (gamma * sinf(x, ky) - y) / tau
- d(xv)/dt = (3 * xv - xv^3 + 2 - yv - isynv + inpv - iscn + ihom) * const
- d(yv)/dt = epsv * (gammav * sinf(xv, kv) - yv) / tauv
- d(xe)/dt = -xe + c - a * sinf(xv + cv, kxv) - b * sinf(x, kx)
- d(xr)/dt = rconst * REMscale * (3 * xr - xr^3 + 3 - yr - inhbr + inpr - iA2R + inoiserem)
- d(yr)/dt = REMscale * epsr * (gammar * sinf(xr, kr) - yr) / taur
- d(xn)/dt = rconst * REMscale * (3 * xn - xn^3 + 3 - yn - inhbn + inpn - ievlpo + inoisenrem)
- d(yn)/dt = REMscale * epsn * (gamman * sinf(xn, kn) - yn) / taun
- d(h)/dt = (hmax - h) * sinf(x, kv) / alphah - h * (1 - sinf(x, kv)) / betah
- d(ina)/dt = (-ina + a1 * normal(0, 1)) * w1
- d(inv)/dt = (-inv + a1 * normal(0, 1)) * w1
- d(inn)/dt = (-inn + a1 * normal(0, 1)) * w1
- d(inr)/dt = (-inr + a1 * normal(0, 1)) * w1
- taur = sinf(xr, kr) * taur2 + (1 - sinf(xr, kr)) * taur1
- taun = sinf(xn, kn) * taun2 + (1 - sinf(xn, kn)) * taun1
- (variable not named in the file) = 1 / (1 + exp((-v) / k))
- inhbr = grem * sn
- inhbn = gnrem * sr
- ievlpo = gevlpo * xe
- iA2R = gA2R * s1
- isyn = gsyn * sv
- isynv = gsynv * s
- iscn = gscn * (xc - xcirc)
- iorx = gorx * iscn * (1 - heav(xv))
- ihom = ghom * h
- tauv = sinf(xv, kv) * tauv2 + (1 - sinf(xv, kv)) * tauv1
- tau = sinf(x, ky) * taua2 + (1 - sinf(x, ky)) * taua1
- s = sinf(x, 0.1)
- sv = sinf(xv, 0.1)
- sr = sinf(xr, krn)
- sn = heav(xn)
- tc = t - 2.5
- xc = 0.97 * sin(pi / 12 * tc) + 0.22 * sin(2 * pi / 12 * tc) + 0.07 * sin(3 * pi / 12 * tc) + 0.03 * sin(4 * pi / 12 * tc) + 0.001 * sin(5 * pi / 12 * tc)
- inoisea = gnoise * ina
- inoisev = gnoise * inv
- inoiserem = gnoiserem * inr
- inoisenrem = gnoiserem * inn
- inp = inpbase + inoisea
- inpv = inpvbase + inoisev
- ic = iscn + ic1
- ica = iscn + ic0
- ih = ihom

Functions
- max(x, y) = {x if x > y; otherwise y}
- min(x, y) = {x if x < y; otherwise y}
- heav(x) = {0 if x < 0; 1 if x > 0}

Parameters
eps = 3; gamma = 5.7; ky = 0.01; thetay = 0; epsv = 3; gammav = 3.77; kv = 0.01; thetav = 0; xcirc = -2.1; ghom = 5.5; gsynv = 2; ic0 = 0
ic1 = 0; hmax = 1; alphah = 18.2; betah = 4.2; gscn = 1; gsyn = 5; const = 100; inpbase = 3.3; inpvbase = 0.45; epsr = 0.3; gammar = 6.2; kr = 0.01
epsn = 0.3; gamman = 6; kn = 0.01; taur1 = 1; taur2 = 2; taun1 = 0.5; taun2 = 1.7; grem = 5; gnrem = 0.4; gevlpo = 6.2; REMscale = 11; inpn = 1.9
inpr = 1.1; gA2R = 2.5; as1 = 2; bs1 = 0.55; gorx = 1; tauv1 = 1; tauv2 = 2; taua1 = 1; taua2 = 2; ke = 0.25; a = 2; b = 1
c = 1.82; kxv = 1; kx = 0.2; cv = -0.3; rconst = 2; krn = 1; a1 = 20; w1 = 0.01; gnoise = 5; gnoiserem = 5; x = 2; y = 6
xv = -2; yv = 0; xr = -1; yr = -2; xn = -3; yn = 0; ina = 0; inv = 0; inn = 0; inr = 0; s1; xe
h

This is flipflop.ode (SBML model, repository matthiaskoenig/sbmlutils).



XPP model
This model was converted from XPP ode format to SBML using sbmlutils-0.1.5a6.
# This ODE file reproduces figure 2 from Rempe, Best, Terman J. Math. Biol. 2010 # Notice that as it is written now the simulation contains noise. If you want # to reproduce Figure 2 exactly, turn off noise by making gnoise=0 and gnoiserem=0
# To reproduce figure 3, you will need noise and you'll need to modify the code below # to start at different circadian phases. You'll also probably need MATLAB or some # other computing language to process the output of the XPP runs.
# The default mode is to plot the wake-active, sleep-active, NREM-active, and # REM-active populations as in figure 2 panel b. You can also uncomment the # second-to-last line to see the 2-process behavior.
# Sleep/wake parameters par eps=3,gamma=5.7,ky=0.01,thetay=0 par epsv=3,gammav=3.77,kv=0.01,thetav=0 par xcirc=-2.1,ghom=5.5 par gsynv=2 par ic0=0,ic1=0 par hmax=1,alphah=18.2,betah=4.2 par gscn=1 par gsyn=5 par const=100
#initialize inp and inpv par inpbase=3.3,inpvbase=0.45
# ---- REM-NREM stuff ---- par epsr=0.3,gammar=6.2,kr=0.01 par epsn=0.3,gamman=6,kn=0.01 par taur1=1,taur2=2 par taun1=0.5,taun2=1.7 par grem=5,gnrem=0.4 par gevlpo=6.2 par REMscale=11 par inpn=1.9,inpr=1.1 par gA2R=2.5
taur=sinf(xr,kr)*taur2+(1-sinf(xr,kr))*taur1 taun=sinf(xn,kn)*taun2+(1-sinf(xn,kn))*taun1 sinf(v,k)=1/(1+exp(-(v)/k))
#inhibitory currents inhbr=grem*sn inhbn=gnrem*sr ievlpo=gevlpo*xe iA2R=gA2R*s1
#AMIN-to-REM dynamics s1'=as1*(1-s1)*sinf(x,0.1)-bs1*s1*(1-sinf(x,0.1)) par as1=2,bs1=0.55
isyn=gsyn*sv isynv=gsynv*s
iscn=gscn*(xc-xcirc) par gorx=1 iorx=gorx*iscn*(1-heav(xv)) ihom=ghom*h
tauv=sinf(xv,kv)*tauv2+(1-sinf(xv,kv))*tauv1 tau=sinf(x,ky)*taua2+(1-sinf(x,ky))*taua1
par tauv1=1,tauv2=2 par taua1=1,taua2=2
global 0 t {ic0=gammav-4-inpv} global 0 t {ic1=gsynv-inpv}
# MonoAminergic group x'=(3*x-x^3+2-y-isyn+iorx-ihom+inp)*const y'=eps*(gamma*sinf(x,ky)-y)/tau s=sinf(x,0.1)
# VLPO group xv'=(3*xv-xv^3+2-yv-isynv+inpv-iscn+ihom)*const yv'=epsv*(gammav*sinf(xv,kv)-yv)/tauv sv=sinf(xv,0.1)
#eVLPO par ke=0.25,a=2,b=1,c=1.82,kxv=1,kx=0.2,cv=-0.3 xe'=-xe+(c-a*sinf(xv+cv,kxv)-b*sinf(x,kx)) global 0 t {xe=(c-a*sinf(xv,kxv)-b*sinf(x,kx))}
#REM-active population par rconst=2 xr'=rconst*REMscale*(3*xr-xr^3+3-yr-inhbr+inpr-iA2R+inoiserem) yr'=REMscale*(epsr*(gammar*sinf(xr,kr)-yr)/taur) sr=sinf(xr,krn) par krn=1
#NREM-active population xn'=rconst*REMscale*(3*xn-xn^3+3-yn-inhbn+inpn-ievlpo+inoisenrem) yn'=REMscale*(epsn*(gamman*sinf(xn,kn)-yn)/taun) sn=heav(xn) #sn=sinf(xn,0.1) #either one works
#circadian curve tc=t-2.5 xc=(0.97*sin((pi/12)*tc)+0.22*sin(2*(pi/12)*tc)+0.07*sin(3*(pi/12)*tc)+0.03*sin(4*(pi/12)*tc)+0.001*sin(5*(pi/12)*tc))
#homeostat h'=(hmax-h)*(sinf(x,kv))/alphah-h*(1-sinf(x,kv))/betah #initialize homeostat to what it would normally start at after #a normal night of sleep in normal phase global 0 t {h=0.0978}
#noise stuff par a1=20,w1=0.01,gnoise=5,gnoiserem=5 ina'=(-ina+a1*normal(0,1))*w1 inv'=(-inv+a1*normal(0,1))*w1 inn'=(-inn+a1*normal(0,1))*w1 inr'=(-inr+a1*normal(0,1))*w1 inoisea=gnoise*ina inoisev=gnoise*inv inoiserem=gnoiserem*inr inoisenrem=gnoiserem*inn
# add some noise to the otherwise constant inputs inp=inpbase+inoisea inpv=inpvbase+inoisev
#initial conditions init x=2,y=6 init xv=-2,yv=0 init xr=-1,yr=-2 init xn=-3,yn=0 init ina=0 init inv=0 init inn=0 init inr=0
#AUXILIARY VARIABLES # comment out for faster speed aux ic=iscn+ic1 aux ica=iscn+ic0 aux ih=ihom #aux noise=inoisea
# first one plots 2-process stuff, next one plots rem, nrem, aminergic #@ dt=.001,total=48,meth=euler,xp=t,yp=ih,xlo=0,xhi=48,ylo=-3,yhi=3,nplot=3,yp2=ic,yp3=ica,bound=1000000,maxstor=2000001 @ dt=.001,total=48,meth=euler,xp=t,yp=xn,xlo=0,xhi=48,ylo=-3,yhi=3,nplot=3,yp2=xr,yp3=x,bound=1000000,maxstor=2000001,output=output1.dat
done
This file has been produced by sbmlutils.
Copyright © 2017 Matthias Koenig
Redistribution and use of any part of this model, with or without modification, are permitted provided that the following conditions are met:
Redistributions of this SBML file must retain the above copyright notice, this list of conditions and the following disclaimer.
Redistributions in a different form must reproduce the above copyright notice, this list of conditions and the following disclaimer in the documentation and/or other materials provided with the distribution.